Relations of Homo sapiens MIR181A1 in Comparative Toxicogenomics Database, through Pathway Commons

MIR181A1 is affected by Licochalcone B [PMID 33647349]; benzo[a]pyrene [PMID 25690898]; formaldehyde [PMID 21147603]; sodium arsenite [PMID 34032870]; solanine [PMID 34655286].